Relations of Homo sapiens ITPKA in PhosphoSitePlus, through Pathway Commons

ITPKA has its phosphorylation controlled by CAMK2A [PMID 9155020].